monobutyl phthalate
Homo sapiens, Comparative Toxicogenomics Database, MeSH C028577

Monobutyl phthalate results in increased expression of mRNA:
- CCL2, CD68, CRP, CXCL8, IL10, IL1B, IL6 (PMID 32015430)
- CGA, CYP11A1 (PMID 29089286)
- BCL2 (PMID 35487445)
- IL4 (PMID 12423647)
- TNF (PMID 32151056)

Monobutyl phthalate results in decreased expression of protein:
- AR, CDH2, OCLN, TJP1 (PMID 26922907)
- PCNA, PPARA, PPARG (PMID 38048874)
- IL10 (PMID 35584204)
- NFE2L2 (PMID 30965081)

Monobutyl phthalate results in increased expression of protein:
- DDIT3, MAFA, PDX1, RELA, SLC2A1 (PMID 38048874)
- MMP1 (PMID 36113809)
- PPARG (PMID 29089286)

Monobutyl phthalate affects the expression of mRNA:
- AHR, CGA, CYP19A1, HSD17B1, PPARG, PTGS2 (PMID 28381288)

Monobutyl phthalate results in decreased expression of mRNA:
- BIRC5, BUB1B, CCNB1, CDC20 (PMID 32151056)
- CDKN2A, TP53 (PMID 35487445)

Monobutyl phthalate binds to protein:
- PPARA, PPARD, PPARG (PMID 23843199)

Monobutyl phthalate results in increased activity of protein:
- AR (PMID 19643168)
- CAT (PMID 30965081)

Monobutyl phthalate results in increased methylation of promoter:
- CDKN2A, TP53 (PMID 35487445)

Monobutyl phthalate results in decreased secretion of protein:
- LEP (PMID 29223775)
- SHBG (PMID 24945889)

Monobutyl phthalate results in decreased methylation of promoter:
- BCL2 (PMID 35487445)

Monobutyl phthalate results in increased expression of protein modified form:
- CASP3 (PMID 30965081)

Monobutyl phthalate results in decreased activity of protein:
- PPARA (PMID 16326050)

Interactions in context:
- [mono(2-ethyl-5-hydroxyhexyl) phthalate co-treated with mono-(2-ethylhexyl)phthalate co-treated with mono(2-ethyl-5-oxohexyl)phthalate co-treated with 2-ethyl-5-carboxypentyl phthalate co-treated with mono-isobutyl phthalate co-treated with mono-benzyl phthalate co-treated with monobutyl phthalate metabolite co-treated with monoethyl phthalate co-treated with monobutyl phthalate] results in increased expression of ACTB mRNA (PMID 38992643)
- Flutamide inhibits the reaction [monobutyl phthalate results in increased activity of AR protein] (PMID 19643168)
- monobutyl phthalate inhibits the reaction [Dihydrotestosterone results in increased activity of AR protein] (PMID 19643168)
- [monoethyl phthalate co-treated with mono-(2-ethylhexyl)phthalate co-treated with monobutyl phthalate co-treated with mono-isobutyl phthalate co-treated with monoisononylphthalate co-treated with mono-benzyl phthalate] results in increased expression of BAX mRNA (PMID 35861251)
- [monoethyl phthalate co-treated with mono-(2-ethylhexyl)phthalate co-treated with monobutyl phthalate co-treated with mono-isobutyl phthalate co-treated with monoisononylphthalate co-treated with mono-benzyl phthalate] results in increased expression of BCL2 mRNA (PMID 35861251)
- [monobutyl phthalate co-treated with Ginsenosides metabolite] results in increased expression of CASP3 protein modified form (PMID 30965081)
- [monoethyl phthalate co-treated with mono-(2-ethylhexyl)phthalate co-treated with monobutyl phthalate co-treated with mono-isobutyl phthalate co-treated with monoisononylphthalate co-treated with mono-benzyl phthalate] affects the expression of CASP3 mRNA (PMID 35861251)
- [monoethyl phthalate co-treated with mono-(2-ethylhexyl)phthalate co-treated with monobutyl phthalate co-treated with mono-isobutyl phthalate co-treated with monoisononylphthalate co-treated with mono-benzyl phthalate] results in increased expression of CASP8 mRNA (PMID 35861251)
- [monoethyl phthalate co-treated with mono-(2-ethylhexyl)phthalate co-treated with monobutyl phthalate co-treated with mono-isobutyl phthalate co-treated with monoisononylphthalate co-treated with mono-benzyl phthalate] results in increased expression of CAT mRNA (PMID 35861251)
- [mono(2-ethyl-5-hydroxyhexyl) phthalate co-treated with mono-(2-ethylhexyl)phthalate co-treated with mono(2-ethyl-5-oxohexyl)phthalate co-treated with 2-ethyl-5-carboxypentyl phthalate co-treated with mono-isobutyl phthalate co-treated with mono-benzyl phthalate co-treated with monoethyl phthalate co-treated with monobutyl phthalate] affects the expression of CCDC163 mRNA (PMID 37160244)
- [bisphenol A co-treated with mono-(2-ethylhexyl)phthalate co-treated with mono-benzyl phthalate co-treated with monobutyl phthalate] results in increased expression of CCR7 mRNA (PMID 30398665)
- [bisphenol A co-treated with mono-(2-ethylhexyl)phthalate co-treated with mono-benzyl phthalate co-treated with monobutyl phthalate] results in decreased expression of CD163 mRNA (PMID 30398665)
- [monoethyl phthalate co-treated with mono-(2-ethylhexyl)phthalate co-treated with monobutyl phthalate co-treated with mono-isobutyl phthalate co-treated with monoisononylphthalate co-treated with mono-benzyl phthalate] results in decreased expression of CDKN2A mRNA (PMID 35861251)
- [bisphenol A co-treated with mono-(2-ethylhexyl)phthalate co-treated with mono-benzyl phthalate co-treated with monobutyl phthalate] results in increased expression of CXCL10 mRNA (PMID 30398665)
- [mono(2-ethyl-5-hydroxyhexyl) phthalate co-treated with mono-(2-ethylhexyl)phthalate co-treated with mono(2-ethyl-5-oxohexyl)phthalate co-treated with 2-ethyl-5-carboxypentyl phthalate co-treated with mono-isobutyl phthalate co-treated with mono-benzyl phthalate co-treated with monoethyl phthalate co-treated with monobutyl phthalate] affects the expression of DCAKD mRNA (PMID 37160244)
- [monoethyl phthalate co-treated with mono-(2-ethylhexyl)phthalate co-treated with monobutyl phthalate co-treated with mono-isobutyl phthalate co-treated with monoisononylphthalate co-treated with mono-benzyl phthalate] results in increased expression of DICER1 mRNA (PMID 35861251)
- [monoethyl phthalate co-treated with mono-(2-ethylhexyl)phthalate co-treated with monobutyl phthalate co-treated with mono-isobutyl phthalate co-treated with monoisononylphthalate co-treated with mono-benzyl phthalate] affects the expression of DNMT1 mRNA (PMID 35861251)
- [monoethyl phthalate co-treated with mono-(2-ethylhexyl)phthalate co-treated with monobutyl phthalate co-treated with mono-isobutyl phthalate co-treated with monoisononylphthalate co-treated with mono-benzyl phthalate] results in increased expression of DNMT1 mRNA (PMID 35861251)
- [monoethyl phthalate co-treated with mono-(2-ethylhexyl)phthalate co-treated with monobutyl phthalate co-treated with mono-isobutyl phthalate co-treated with monoisononylphthalate co-treated with mono-benzyl phthalate] results in increased expression of DROSHA mRNA (PMID 35861251)
- [monobutyl phthalate co-treated with Dexamethasone] results in increased expression of DUSP1 mRNA (PMID 34273429)
- [monoethyl phthalate co-treated with mono-(2-ethylhexyl)phthalate co-treated with monobutyl phthalate co-treated with mono-isobutyl phthalate co-treated with monoisononylphthalate co-treated with mono-benzyl phthalate] affects the expression of ESR1 mRNA (PMID 35861251)
- [mono(2-ethyl-5-hydroxyhexyl) phthalate co-treated with mono-(2-ethylhexyl)phthalate co-treated with mono(2-ethyl-5-oxohexyl)phthalate co-treated with 2-ethyl-5-carboxypentyl phthalate co-treated with mono-isobutyl phthalate co-treated with mono-benzyl phthalate co-treated with monobutyl phthalate metabolite co-treated with monoethyl phthalate co-treated with monobutyl phthalate] affects the expression of EXOSC1 mRNA (PMID 38992643)
- monobutyl phthalate inhibits the reaction [Dexamethasone results in increased expression of FASN mRNA] (PMID 34273429)
- [FLG gene polymorphism affects the susceptibility to Dibutyl Phthalate] which affects the abundance of monobutyl phthalate (PMID 24380925)
- monobutyl phthalate inhibits the reaction [Dexamethasone results in increased expression of G6PC1 protein] (PMID 34273429)
- [mono(2-ethyl-5-hydroxyhexyl) phthalate co-treated with mono-(2-ethylhexyl)phthalate co-treated with mono(2-ethyl-5-oxohexyl)phthalate co-treated with 2-ethyl-5-carboxypentyl phthalate co-treated with mono-isobutyl phthalate co-treated with mono-benzyl phthalate co-treated with monobutyl phthalate metabolite co-treated with monoethyl phthalate co-treated with monobutyl phthalate] results in decreased expression of GORASP2 mRNA (PMID 38992643)
- [mono(2-ethyl-5-hydroxyhexyl) phthalate co-treated with mono-(2-ethylhexyl)phthalate co-treated with mono(2-ethyl-5-oxohexyl)phthalate co-treated with 2-ethyl-5-carboxypentyl phthalate co-treated with mono-isobutyl phthalate co-treated with mono-benzyl phthalate co-treated with monoethyl phthalate co-treated with monobutyl phthalate] affects the expression of IFI6 mRNA (PMID 37160244)
- [bisphenol A co-treated with mono-(2-ethylhexyl)phthalate co-treated with mono-benzyl phthalate co-treated with monobutyl phthalate] results in increased expression of IL6 mRNA (PMID 30398665)
- [Phthalic Acids results in increased abundance of monobutyl phthalate] which results in decreased methylation of LOXL3 gene (PMID 37741207)
- [monoethyl phthalate co-treated with mono-(2-ethylhexyl)phthalate co-treated with monobutyl phthalate co-treated with mono-isobutyl phthalate co-treated with monoisononylphthalate co-treated with mono-benzyl phthalate] results in increased expression of MIR141 mRNA (PMID 35861251)
- [monoethyl phthalate co-treated with mono-(2-ethylhexyl)phthalate co-treated with monobutyl phthalate co-treated with mono-isobutyl phthalate co-treated with monoisononylphthalate co-treated with mono-benzyl phthalate] affects the expression of MIR184 mRNA (PMID 35861251)
- [monoethyl phthalate co-treated with mono-(2-ethylhexyl)phthalate co-treated with monobutyl phthalate co-treated with mono-isobutyl phthalate co-treated with monoisononylphthalate co-treated with mono-benzyl phthalate] affects the expression of MKI67 mRNA (PMID 35861251)
- [bisphenol A co-treated with mono-(2-ethylhexyl)phthalate co-treated with mono-benzyl phthalate co-treated with monobutyl phthalate] results in increased secretion of MMP9 protein (PMID 30398665)
- [bisphenol A co-treated with mono-(2-ethylhexyl)phthalate co-treated with mono-benzyl phthalate co-treated with monobutyl phthalate] results in decreased expression of MRC1 mRNA (PMID 30398665)
- monobutyl phthalate inhibits the reaction [Dexamethasone affects the localization of NR3C1 protein] (PMID 34273429)
- [monobutyl phthalate co-treated with Dexamethasone] results in increased expression of PCK1 mRNA (PMID 34273429)
- monobutyl phthalate promotes the reaction [Dexamethasone results in increased expression of PCK1 protein] (PMID 34273429)
- [mono(2-ethyl-5-hydroxyhexyl) phthalate co-treated with mono-(2-ethylhexyl)phthalate co-treated with mono(2-ethyl-5-oxohexyl)phthalate co-treated with 2-ethyl-5-carboxypentyl phthalate co-treated with mono-isobutyl phthalate co-treated with mono-benzyl phthalate co-treated with monoethyl phthalate co-treated with monobutyl phthalate] affects the expression of PFAS mRNA (PMID 37160244)
- monobutyl phthalate inhibits the reaction [(4-(((2-(3-fluoro-4-(trifluoromethyl)phenyl)-4-methyl-1,3-thiazol-5-yl)methyl)sulfanyl)-2-methylphenoxy)acetic acid binds to and results in increased activity of PPARD protein] (PMID 16326050)
- monobutyl phthalate inhibits the reaction [ciglitazone binds to and results in increased activity of PPARG protein] (PMID 16326050)
- [mono(2-ethyl-5-hydroxyhexyl) phthalate co-treated with mono-(2-ethylhexyl)phthalate co-treated with mono(2-ethyl-5-oxohexyl)phthalate co-treated with 2-ethyl-5-carboxypentyl phthalate co-treated with mono-isobutyl phthalate co-treated with mono-benzyl phthalate co-treated with monobutyl phthalate metabolite co-treated with monoethyl phthalate co-treated with monobutyl phthalate] affects the expression of RNR2 mRNA (PMID 38992643)
- [monoethyl phthalate co-treated with mono-(2-ethylhexyl)phthalate co-treated with monobutyl phthalate co-treated with mono-isobutyl phthalate co-treated with monoisononylphthalate co-treated with mono-benzyl phthalate] results in increased expression of SOD1 mRNA (PMID 35861251)
- [mono(2-ethyl-5-hydroxyhexyl) phthalate co-treated with mono-(2-ethylhexyl)phthalate co-treated with mono(2-ethyl-5-oxohexyl)phthalate co-treated with 2-ethyl-5-carboxypentyl phthalate co-treated with mono-isobutyl phthalate co-treated with mono-benzyl phthalate co-treated with monoethyl phthalate co-treated with monobutyl phthalate] affects the expression of SPRY4-AS1 mRNA (PMID 37160244)
- [mono(2-ethyl-5-hydroxyhexyl) phthalate co-treated with mono-(2-ethylhexyl)phthalate co-treated with mono(2-ethyl-5-oxohexyl)phthalate co-treated with 2-ethyl-5-carboxypentyl phthalate co-treated with mono-isobutyl phthalate co-treated with mono-benzyl phthalate co-treated with monobutyl phthalate metabolite co-treated with monoethyl phthalate co-treated with monobutyl phthalate] results in decreased expression of TP53I13 mRNA (PMID 38992643)

Effects on cell and tissue processes:
- monobutyl phthalate affects adipose tissue development, in Adipose Tissue (PMID 31275917)
- monobutyl phthalate affects adult walking behavior (PMID 37018009)
- monobutyl phthalate results in decreased C-5 methylation of cytosine, in Leukocytes, Mononuclear (PMID 35487445)
- monobutyl phthalate results in increased cellular metabolic process, in HeLa Cells (PMID 34273429)
- [monobutyl phthalate affects ceramide metabolic process] which affects the abundance of Ceramides, in Plasma (PMID 35075242)
- [[Endocrine Disruptors results in increased abundance of monobutyl phthalate] which affects cholesterol homeostasis] which results in decreased abundance of Cholesterol, in Blood (PMID 34425642)
- [monobutyl phthalate results in decreased dehydroepiandrosterone secretion] which results in decreased abundance of Dehydroepiandrosterone Sulfate, in Serum (PMID 24945889)
- monobutyl phthalate results in increased detection of oxidative stress, in Urine (PMID 27352406)
- [monobutyl phthalate affects diacylglycerol metabolic process] which affects the abundance of Diglycerides, in Plasma (PMID 35075242)
- [Phthalic Acids results in increased abundance of monobutyl phthalate] which affects DNA methylation on cytosine within a CG sequence, in Fetal Blood (PMID 37120575)
- [monobutyl phthalate co-treated with Ginsenosides metabolite] results in decreased DNA modification, in Sertoli Cells, Cell Line (PMID 30965081)
- [[monobutyl phthalate co-treated with Ginsenosides metabolite] results in decreased DNA modification] which results in decreased abundance of 8-Hydroxy-2'-Deoxyguanosine, in Sertoli Cells, Cell Line (PMID 30965081)
- monobutyl phthalate results in decreased DNA modification, in Sertoli Cells, Cell Line (PMID 30965081)
- [monobutyl phthalate results in decreased DNA modification] which results in decreased abundance of 8-Hydroxy-2'-Deoxyguanosine, in Sertoli Cells, Cell Line (PMID 30965081)
- monobutyl phthalate affects glutathione metabolic process, in Pancreas, Insulin-Secreting Cells, Cell Line (PMID 38048874)
- monobutyl phthalate affects learning (PMID 24978879)
- monobutyl phthalate results in decreased learning or memory, in Brain (PMID 25493564)
- [Dibutyl Phthalate results in increased abundance of monobutyl phthalate] which affects miRNA transport, in Follicular Fluid, Extracellular Vesicles (PMID 30481674)
- Fatty Acids, Omega-6 affects the reaction [[Phthalic Acids results in increased abundance of monobutyl phthalate] which results in decreased muscle contraction], in Hand (PMID 27581612)
- [Phthalic Acids results in increased abundance of monobutyl phthalate] which results in decreased muscle contraction, in Hand (PMID 27581612)
- [monoethyl phthalate co-treated with mono-(2-ethylhexyl)phthalate co-treated with monobutyl phthalate co-treated with mono-isobutyl phthalate co-treated with monoisononylphthalate co-treated with mono-benzyl phthalate] results in increased negative regulation of cellular metabolic process, in Prostate, Epithelial Cells, Cell Line, Tumor (PMID 35861251)
- [monoethyl phthalate co-treated with mono-(2-ethylhexyl)phthalate co-treated with monobutyl phthalate co-treated with mono-isobutyl phthalate co-treated with monoisononylphthalate co-treated with mono-benzyl phthalate] results in increased negative regulation of cellular metabolic process, in Prostate, Epithelial Cells, Cell Line, Transformed (PMID 35861251)
- [Dibutyl Phthalate results in increased abundance of monobutyl phthalate] which results in increased negative regulation of flagellated sperm motility, in Spermatozoa (PMID 17003688)
- monobutyl phthalate results in increased negative regulation of glutathione peroxidase activity, in Sertoli Cells, Cell Line (PMID 30965081)
- monobutyl phthalate results in increased negative regulation of insulin secretion involved in cellular response to glucose stimulus, in Pancreas, Insulin-Secreting Cells, Cell Line (PMID 38048874)
- [monobutyl phthalate co-treated with Ginsenosides metabolite] results in increased negative regulation of superoxide dismutase activity, in Sertoli Cells, Cell Line (PMID 30965081)
- monobutyl phthalate results in increased negative regulation of superoxide dismutase activity, in Sertoli Cells, Cell Line (PMID 30965081)
- [bisphenol A co-treated with mono-(2-ethylhexyl)phthalate co-treated with mono-benzyl phthalate co-treated with monobutyl phthalate] results in decreased phagocytosis, in Monocytes, Cell Line (PMID 30398665)
- [monoethyl phthalate co-treated with mono-(2-ethylhexyl)phthalate co-treated with monobutyl phthalate co-treated with mono-isobutyl phthalate co-treated with monoisononylphthalate co-treated with mono-benzyl phthalate] results in increased positive regulation of cell migration, in Prostate, Epithelial Cells, Cell Line, Tumor (PMID 35861251)
- [monoethyl phthalate co-treated with mono-(2-ethylhexyl)phthalate co-treated with monobutyl phthalate co-treated with mono-isobutyl phthalate co-treated with monoisononylphthalate co-treated with mono-benzyl phthalate] results in increased positive regulation of cell migration, in Prostate, Epithelial Cells, Cell Line, Transformed (PMID 35861251)
- [bisphenol A co-treated with mono-(2-ethylhexyl)phthalate co-treated with mono-benzyl phthalate co-treated with monobutyl phthalate] results in increased positive regulation of cytokine production involved in inflammatory response, in Monocytes, Cell Line (PMID 30398665)
- monobutyl phthalate results in decreased positive regulation of establishment of Sertoli cell barrier, in Sertoli Cells, Cells, Cultured (PMID 26922907)
- monobutyl phthalate results in increased positive regulation of lipid catabolic process, in Pancreas, Insulin-Secreting Cells, Cell Line (PMID 38048874)
- monobutyl phthalate inhibits the reaction [[Dexamethasone affects protein import into nucleus] which results in decreased import of NR3C1 protein], in HeLa Cells (PMID 34273429)
- [Dibutyl Phthalate results in increased abundance of monobutyl phthalate] which results in decreased psychomotor behavior (PMID 31351385)
- [Dibutyl Phthalate results in increased abundance of monobutyl phthalate] which affects regulation of glomerular filtration, in Kidney (PMID 32645486)
- monobutyl phthalate affects regulation of mitochondrial membrane potential, in Granulosa Cells, Mitochondrial Membranes, Cells, Cultured (PMID 32151056)
- [monobutyl phthalate affects regulation of thyroid hormone generation] which affects the abundance of Thyroxine, in Serum (PMID 32464474)
- [monobutyl phthalate affects regulation of thyroid hormone generation] which affects the abundance of Triiodothyronine, in Serum (PMID 32464474)
- [[Phthalic Acids results in increased abundance of monobutyl phthalate] which affects regulation of triglyceride biosynthetic process] which results in decreased abundance of Triglycerides, in Blood (PMID 37741207)
- monobutyl phthalate affects social behavior (PMID 32073305)
- [Dibutyl Phthalate results in increased abundance of monobutyl phthalate] which results in decreased spermatogenesis, in Semen (PMID 17003688)
- [[Phthalic Acids results in increased abundance of monobutyl phthalate] which results in increased thyroid hormone generation] which results in increased secretion of Thyroxine, in Serum (PMID 31093596)
- [[Phthalic Acids results in increased abundance of monobutyl phthalate] which results in increased thyroid hormone generation] which results in increased secretion of Triiodothyronine, in Serum (PMID 31093596)
